Organism: Mus musculus
Assembly: Homodimer

Components:
Pdgfa (Platelet-derived growth factor subunit A, UniProt P20033), 2 copies

Evidence: biological system reconstruction evidence based on orthology evidence used in manual assertion (ECO:0005544)
References: PMID 15207811, PMID 16279938, PMID 8440729

Complex: Platelet-derived growth factor AA complex
Complex Portal accession: CPX-2893
Also called: PDGF-AA homodimer; PDGF-AA complex; PDGFA complex; Platelet-derived growth factor AA homodimer

A-chain of the platelet-derived growth factor (PDGF). Binds to and actives PDGF receptor alpha subunit (PDGFRalpha, P26618) by inducing receptor dimerisation and tyrosine phosphorylation. Is a potent mitogen for cells of mesenchymal origin. Plays an essential role in the regulation of embryonic development, cell proliferation, cell migration, survival and chemotaxis. Required for normal lung alveolar septum formation during embryogenesis, normal development of the gastrointestinal tract, normal development of Leydig cells and spermatogenesis. Required for normal oligodendrocyte development and normal myelination in the spinal cord and cerebellum. Plays an important role in wound healing.

Properties: Binds to PDGF receptor alpha homodimer (CPX-2899). Assembled into disulphide-linked dimers in the endoplasmic reticulum as inactive precursors. Proteolytic processing is necessary for activation and biological function in the exocytic pathway. P20033 also forms dimers with PDGF B-chain (P31240, CPX-2900) in which case it can bind to either alpha or beta subunits of the PDGF receptor (P26618 and P05622, respectively).

Gene Ontology: platelet-derived growth factor receptor binding (GO:0005161); growth factor activity (GO:0008083); platelet-derived growth factor receptor-alpha signaling pathway (GO:0035790); platelet-derived growth factor complex (GO:1990265)